Pathway figure: Proposed model for the roles of Sos-1 in the signaling pathway leading to activation of Rac
Paper: Mechanisms through which Sos-1 coordinates the activation of Ras and Rac. Metello Innocenti, et al. J Cell Biol. 2002 Jan 7;156(1):125-136. PMC2173577, Figure 9
Text mining of the figure suggests these Homo sapiens genes: GRB2, KRAS, SOS1, HRAS, MAPK3, ABI1, RAC3, MAPK1, RHOG, NRAS, EPS8, RAC2, RAC1

Caption: Proposed model for the roles of Sos-1 in the signaling pathway leading to activation of Rac. Under unstimulated conditions (unstimulated), Sos-1-based complexes, PI3K, and the small GTPases, Ras and Rac, are present in the cell in an inactive state. Immediately after stimulation (Stimulated: early events) by growth factor (G.F.), the S/G complex is recruited to the activated RTK at the plasma membrane, leading to Ras activation. GTP-loaded Ras, in turn, mediates signal propagation with the ensuing activation of Rac, through the trimeric complex S/E/E8 (dashed black arrow). In this pathway, PI3K, which binds to GTP-Ras, plays a key role, although it cannot be formally excluded that other Ras effectors may participate in the activation of Rac. Activation of Rac can also be achieved through Ras-independent pathways, among which the one involving the direct recruitment of PI3K to activated RTK (dashed orange arrow). All these pathways converge on the S/E/E8 Rac GEF complex. Activated Rac finally mediates actin remodelling. Concomitantly, activated Ras leads to stimulation of the ERK kinase via the RAF-MEK-ERK cascade (solid red arrow). ERK can phosphorylate Sos-1 (dashed green arrow) with ensuing reduced affinity for Grb2, but not for E3b1. This results (Stimulated: late events) in the disassembly of the RTK-Grb2-Sos-1 complex contributing to the termination of Ras activation. Conversely, the trimeric complex S/E/E8 is stable, thus allowing sustained Rac activation through Ras-independent pathways (dashed orange arrow), which are most likely PI3K dependent, but could also be PI3K dependent.
